Premithramycin A3 (cpd09139) in ModelSEED biochemistry

formula C40H49O18, charge -1, mass 817.0; SMILES CO[C@@H]1C([O-])=C(C(C)=O)C(=O)[C@@]2(O[C@H]3C[C@@H](O[C@H]4C[C@@H](O[C@H]5C[C@](C)(O)[C@H](O)[C@@H](C)O5)[C@@H](O)[C@@H](C)O4)[C@H](O)[C@@H](C)O3)C(=O)c3c(cc4cc(O)cc(O)c4c3O)C[C@@H]12; InChIKey HEXWXHDQRMEJNB-QGYAIUEGSA-M

Synonyms: 9-demethylpremithramycin A3; Premithramycin A3'; demethylpremithramycin A3

KEGG C12386; MetaCyc CPD-14348

Formed in:
- Premithramycin A2' + dTDP-beta-D-mycarose <=> H+ + dTDP + Premithramycin A3 (rxn04550, EC 2.4.1.-)
- H2O [inside] + ATP [inside] + Premithramycin A3 [inside] => ADP [inside] + Phosphate [inside] + H+ [inside] + Premithramycin A3 [outside] (rxn18837, EC 3.6.3.44)
Consumed in:
- Premithramycin A3 + 2 dTDP-beta-D-olivose <=> 2 dTDP + Premithramycin B (rxn04552)
- S-Adenosyl-L-methionine + Premithramycin A3 <=> S-Adenosyl-homocysteine + H+ + Premithramycin A3 (rxn39764)